Data on one enzyme class from the literature (BRENDA) (part 4 of 9)

Chinnici, C.M.; Yao, Y.; Pratico, D. The 5-lipoxygenase enzymatic pathway in the mouse brain: Young versus old (2007), Neurobiol. Aging, 28, 1457-1462.
Organisms: Mus musculus, Mus musculus C57BL/6
Natural substrates and products: (6E,8Z,11Z,14Z)-(5S)-5-hydroperoxyeicosa-6,8,11,14-tetraenoate -> leukotriene A4 + H2O (product: is unstable and metabolized to leukotriene B4) [Mus musculus, Mus musculus C57BL/6]; arachidonic acid + O2 -> (6E,8Z,11Z,14Z)-(5S)-5-hydroperoxyeicosa-6,8,11,14-tetraenoate [Mus musculus, Mus musculus C57BL/6]
Substrates and products: (6E,8Z,11Z,14Z)-(5S)-5-hydroperoxyeicosa-6,8,11,14-tetraenoate -> leukotriene A4 + H2O [Mus musculus, Mus musculus C57BL/6]
Source tissue: brain (of young and old mice, comparison of enzyme expression and activity in brain regions, e.g. cortex, hippocampus and cerebellum, overview) [Mus musculus]; cerebellum (highest expresion of the enzyme in brain) [Mus musculus]; cerebral cortex [Mus musculus]; hippocampus (increased enzyme content in older rats, overview) [Mus musculus]

Sudina, G.F.; Pushkareva, M.A.; Shephard, P.; Klein, T. Cyclooxygenase (COX) and 5-lipoxygenase (5-LOX) selectivity of COX inhibitors (2008), Prostaglandins Leukot. Essent. Fatty Acids, 78, 99-108.
Organisms: Homo sapiens
Natural substrates and products: (6E,8Z,11Z,14Z)-(5S)-5-hydroperoxyeicosa-6,8,11,14-tetraenoate -> leukotriene A4 + H2O (product: is unstable and metabolized to leukotriene B4); arachidonic acid + O2 -> (6E,8Z,11Z,14Z)-(5S)-5-hydroperoxyeicosa-6,8,11,14-tetraenoate; inhibition of COX pathways does not increase the transformation of arachidonic acid by the 5-LOX pathway
Substrates and products: (6E,8Z,11Z,14Z)-(5S)-5-hydroperoxyeicosa-6,8,11,14-tetraenoate -> leukotriene A4 + H2O
Metals and ions: Ca2+; Mg2+
Inhibitors (-): celecoxib; CGP28238; Cox-189; diclofenac; eltenac; etoricoxib; meloxicam; MK-886; ML-3000 (i.e. licofelone, ML-3000 has no effect on 5-LOX product synthesis in whole-blood assay, inhibition of COX pathways does not increase the transformation of arachidonic acid by the 5-LOX pathway); nimesulide; parecoxib; rofecoxib; SC-560; valdecoxib
IC50: inhibitory activity in polymorphonuclear leukocytes, overview; 0.0032 mM for MK-886 (37°C, whole blood assay); 0.0195 mM for celecoxib (37°C, whole blood assay); 0.1 mM for ML-3000 (above, 37°C, whole blood assay)
Source tissue: leukocyte (polymorphonuclear); neutrophil
Temperature optimum: 37 °C (assay at)

Loetzer, K.; Jahn, S.; Kramer, C.; Hildner, M.; Nuesing, R.; Funk, C.D.; Habenicht, A.J. 5-Lipoxygenase/cyclooxygenase-2 cross-talk through cysteinyl leukotriene receptor 2 in endothelial cells (2007), Prostaglandins Other Lipid Mediat., 84, 108-115.
Organisms: Homo sapiens
Natural substrates and products: (6E,8Z,11Z,14Z)-(5S)-5-hydroperoxyeicosa-6,8,11,14-tetraenoate -> leukotriene A4 + H2O (product: is unstable and metabolized to leukotriene B4); arachidonic acid + O2 -> (6E,8Z,11Z,14Z)-(5S)-5-hydroperoxyeicosa-6,8,11,14-tetraenoate; 5-lipoxygenase/cyclooxygenase-2 cross-talk through cysteinyl leukotriene receptor 2 in endothelial cells, overview
Substrates and products: (6E,8Z,11Z,14Z)-(5S)-5-hydroperoxyeicosa-6,8,11,14-tetraenoate -> leukotriene A4 + H2O
Source tissue: umbilical vein endothelial cell (5-lipoxygenase/cyclooxygenase-2 cross-talk through cysteinyl leukotriene receptor 2 in endothelial cells, overview)

Michel, A.A.; Steinhilber, D.; Werz, O. Development of a method for expression and purification of the regulatory C2-like domain of human 5-lipoxygenase (2008), Protein Expr. Purif., 59, 110-116.
Organisms: Homo sapiens
Natural substrates and products: (6E,8Z,11Z,14Z)-(5S)-5-hydroperoxyeicosa-6,8,11,14-tetraenoate -> leukotriene A4 + H2O (product: is unstable and metabolized to leukotriene B4); arachidonic acid + O2 -> (6E,8Z,11Z,14Z)-(5S)-5-hydroperoxyeicosa-6,8,11,14-tetraenoate
Substrates and products: (6E,8Z,11Z,14Z)-(5S)-5-hydroperoxyeicosa-6,8,11,14-tetraenoate -> leukotriene A4 + H2O
Metals and ions: Ca2+ (activates, Ca2+ induces the translocation of 5-LO from a soluble compartment to nuclear structures, where 5-LO co-localizes with 5-LO activating protein, FLAP)
Activators (+): 5-LO activating protein (i.e. FLAP, Ca2+ induces the translocation of 5-LO from a soluble compartment to nuclear structures, where 5-LO co-localizes with 5-LO activating protein); ATP
Inhibitors (-): methanol (complete inhibition at 50% v/v)
Localisation: cytosol (Ca2+ induces the translocation of 5-LO from a soluble compartment to nuclear structures, where 5-LO co-localizes with 5-LO activating protein, FLAP); nucleus (Ca2+ induces the translocation of 5-LO from a soluble compartment to nuclear structures, where 5-LO co-localizes with 5-LO activating protein, FLAP)
Post-translational modification: phosphoprotein (enzyme regulation by phosphorylation)
Subunits: residues 1-128 of the enzyme form the regulatory C2-like domain
pH optimum: 7.4 (assay at)
Temperature optimum: 37 °C (assay at)
Cloning: expression of regulatory C2-like domain of the enzyme, residues 1-128, containing a tobacco etch virus protease-cleavage site, in Escherichia coli strain BL21(DE3) as soluble maltose-binding-protein fusion protein
Purification: recombinant soluble MBP-regulatory C2-like domain fusion protein from Escherichia coli strain BL21(DE3) by amylose affinity chromatography, fusion protein cleavage by TEV protease, and further purification of the C2-like domain by hydrophobic interaction chromatography

Radmark, O.; Werz, O.; Steinhilber, D.; Samuelsson, B. 5-Lipoxygenase: regulation of expression and enzyme activity (2007), Trends Biochem. Sci., 32, 332-341.
Organisms: Homo sapiens, Mus musculus, Rattus norvegicus
Natural substrates and products: (6E,8Z,11Z,14Z)-(5S)-5-hydroperoxyeicosa-6,8,11,14-tetraenoate -> leukotriene A4 + H2O (product: a conjugated epoxide intermediate in leukotriene biosynthesis, is unstable and enzymatically metabolized to leukotriene B4 or by spontaneous hydrolysis) [Mus musculus, Rattus norvegicus, Homo sapiens]; arachidonic acid + O2 -> (6E,8Z,11Z,14Z)-(5S)-5-hydroperoxyeicosa-6,8,11,14-tetraenoate [Mus musculus, Rattus norvegicus, Homo sapiens]; key enzyme in the leukotriene biosynthesis, pathway overview, regulatory mechanisms underlying the expression and control of 5-LO activity, overview [Mus musculus, Rattus norvegicus]; key enzyme in the leukotriene biosynthesis, pathway overview, the 5-LO pathway is linked to the development of cardiovascular disease and other diseases, regulatory mechanisms underlying the expression and control of 5-LO activity, overview [Homo sapiens]
Substrates and products: (6E,8Z,11Z,14Z)-(5S)-5-hydroperoxyeicosa-6,8,11,14-tetraenoate -> leukotriene A4 + H2O [Mus musculus, Rattus norvegicus, Homo sapiens]
Metals and ions: 1-oleoyl-2-acetyl-sn-glycerol (both Ca2+ and glyceride, e.g. 1-oleoyl-2-acetyl-sn-glycerol, might decrease the concentration of lipid hydroperoxide needed for activation of 5-LO, enabling cellular 5-LO product formation at a low redox tone) [Mus musculus, Rattus norvegicus, Homo sapiens]; Ca2+ (binds at the C2-like domain, stimulates and induces enzyme translocation from the nuclear soluble to the envelope fraction, both Ca2+ and glyceride might decrease the concentration of lipid hydroperoxide needed for activation of 5-LO, enabling cellular 5-LO product formation at a low redox tone) [Mus musculus, Rattus norvegicus, Homo sapiens]; Fe3+ (because catalysis by 5-LO requires oxidation of Fe2+ to the active Fe3+ state by lipid hydroperoxides, the redox tone is an important parameter of cellular 5-LO activity) [Mus musculus, Rattus norvegicus, Homo sapiens]
Activators (+): 5-LO-activating protein (i.e. FLAP, a small permanently membrane-bound protein that is essential for the biosynthesis of leukotrienes from endogenous arachidonic acid. FLAP binds arachidonic acid and is thought to assist in the provision of substrate to 5-LO) [Mus musculus, Rattus norvegicus]; ATP (upregulation of 5-LO through the C2-like domain) [Mus musculus, Rattus norvegicus, Homo sapiens]; FLAP (5-LO-activating protein, a small permanently membrane-bound protein that is essential for the biosynthesis of leukotrienes from endogenous arachidonic acid. FLAP binds arachidonic acid and is thought to assist in the provision of substrate to 5-LO) [Homo sapiens]; coactosin-like protein, i.e. CLP, can bind to 5-LO and supports Ca2+-induced 5-LO enzyme activity. CLP seems to function as a chaperone or scaffold for 5-LO, upregulation of 5-LO through the C2-like domain [Mus musculus, Rattus norvegicus]; coactosin-like protein, i.e. CLP, can bind to 5-LO and supports Ca2+-induced 5-LO enzyme activity. CLP seems to function as a chaperone or scaffold for 5-LO. About 100fold induction of 5-LO mRNA, protein and activity is found after differentiation of HL-60 and human monocytic Mono Mac 6 cells with TGF-beta and 1,25(OH)2D3, upregulation of 5-LO through the C2-like domain. Factors like cell stress and phorbol ester activate MAPK kinases, which phosphorylate the enzyme and enhance its activity and induce nuclear translocation, overview [Homo sapiens]
Inhibitors (-): glutathione (efficiency of non-redox-type 5-LO inhibitors depends on the presence of glutathione peroxidase activity leading to low hydroperoxide concentration) [Homo sapiens, Mus musculus, Rattus norvegicus]
Localisation: cytosol [Mus musculus, Rattus norvegicus, Homo sapiens]; localization of enzyme and reactions, and activation in the cell, overview [Mus musculus, Rattus norvegicus, Homo sapiens]; nucleus (soluble fraction, translocation to the nuclear envelope upon cell activation by Ca2+) [Mus musculus, Rattus norvegicus, Homo sapiens]; soluble [Mus musculus, Rattus norvegicus, Homo sapiens]
Source tissue: brain [Rattus norvegicus]; carcinoma cell [Homo sapiens]; HL-60 cell [Homo sapiens]; leukocyte [Mus musculus, Rattus norvegicus, Homo sapiens]; Mono-Mac-6 cell (a monocytic cell line) [Homo sapiens]; expression of 5-LO is much higher in differentiated myeloid cells and cell lines than in undifferentiated cells, cell lines HeLa, U-937 and HL-60TB do not express 5-LO protein [Homo sapiens]; prostate cancer cell [Homo sapiens]
Post-translational modification: phosphoprotein (the amino acid sequence of 5-LO contains several protein kinase motifs, e.g. at Ser271 and Ser663, 5-LO is phosphorylated in vitro by the protein kinases p38 MAPK-regulated MAPKAPK-2/3, ERK1/2, CaMKII and PKA. Conditions that activate MAPKAPKs and ERKs (e.g. cell stress, and phorbol esters) induce nuclear translocation of 5-LO and enhance product formation in intact cells, and this process is susceptible to kinase inhibitors. Phosphorylation on Ser523 by PKA directly suppresses 5-LO catalysis both in vitro and in the cell, and prevents nuclear localization of 5-LO by inhibiting the nuclear import function of a nuclear import sequence close to the kinase motif) [Homo sapiens]
Variants: S271A (site-directed mutagenesis, mutation of the phosphorylation site results in impaired cellular 5-LO product formation when transfected cells are selectively activated by arachidonic acid) [Homo sapiens]; S663A (site-directed mutagenesis, mutation of the phosphorylation site results in impaired cellular 5-LO product formation when transfected cells are selectively activated by arachidonic acid) [Homo sapiens]
Crystal structure: crystal structure analysis [Mus musculus, Rattus norvegicus, Homo sapiens]
Cloning: the gene contains 14 exons, DNA methylation is responsible for suppression of 5-LO expression, the 5-LO core promoter is completely methylated in the cell lines U-937 and HL-60TB, which do not express 5-LO protein, regulation mechanisms, overview, expression in HeLa cells, which lack endogenous enzyme, for promoter analysis, the basal promoter undergoes DNA looping to distant gene regions [Homo sapiens]

Koeberle, A.; Zettl, H.; Greiner, C.; Wurglics, M.; Schubert-Zsilavecz, M.; Werz, O. Pirinixic acid derivatives as novel dual inhibitors of microsomal prostaglandin E2 synthase-1 and 5-lipoxygenase (2008), J. Med. Chem., 51, 8068-8076.
Organisms: Homo sapiens
Substrates and products: arachidonate + O2 -> (6E,8Z,11Z,14Z)-(5S)-5-hydroperoxyicosa-6,8,11,14-tetraenoate
Activators (+): Ca2+-ionophore A23187
Inhibitors (-): (E)-N-hydroxy-N-(3-(3-phenoxyphenyl)-allyl)acetamide (BWA4C); ([4-chloro-6-[(2,3-dimethylphenyl)amino]pyrimidin-2-yl]sulfanyl)(naphthalen-1-yl)acetic acid; 2-(4-(biphenyl-4-ylamino)-6-chloropyrimidine-2-ylthio)octanoic acid; 2-(4-(biphenyl-4-ylmethylamino)-6-chloropyrimidin-2-ylthio)octanoic acid; 2-(4-chloro-6-(2,3-dimethylphenylamino)pyrimidin-2-ylthio)acetic acid; 2-(4-chloro-6-(4'-cyanobiphenyl-4-ylamino)pyrimidin-2-ylthio)octanoic acid; 2-(4-chloro-6-(5-methoxy-2-methylbiphenyl-4-ylamino)pyrimidin-2-ylthio)octanoic acid; 2-([4-chloro-6-[(2,3-dimethylphenyl)amino]pyrimidin-2-yl]sulfanyl)octanoic acid; 2-[(4-[[3,5-bis(2,2,2-trifluoroethoxy)phenyl]amino]-6-chloropyrimidin-2-yl)sulfanyl]octanoic acid; ethyl 2-[[4-chloro-6-(quinolin-6-ylamino)pyrimidin-2-yl]sulfanyl]octanoate; class of dual microsomal PGE2 synthase-1/5-lipoxygenase inhibitors based on the structure of pirinixic acid. Target oriented structural modification of pirinixic acid, particularly R substitution with extended n-alkyl or bulky aryl substituents and concomitant replacement of the 2,3-dimethylaniline by a biphenyl-4-yl-methane-amino residue, results in potent suppression of mPGES-1 and 5-lipoxygenase activity. Is not inhibited by 3-(3-(tert-butylthio)-1-(4-chlorobenzyl)-5-isopropyl-1H-indol-2-yl)-2,2-dimethylpropanoic acid; N-hydroxy-N-[(2E)-3-(3-phenoxyphenyl)prop-2-en-1-yl]acetamide
IC50: 0.00011 mM for N-hydroxy-N-[(2E)-3-(3-phenoxyphenyl)prop-2-en-1-yl]acetamide (in intact polymorphonuclear leukocytes); 0.00016 mM for N-hydroxy-N-[(2E)-3-(3-phenoxyphenyl)prop-2-en-1-yl]acetamide (purified 5-lipoxygenase); 0.0004 mM for 2-(4-chloro-6-(4'-cyanobiphenyl-4-ylamino)pyrimidin-2-ylthio)octanoic acid (in intact polymorphonuclear leukocytes); 0.0005 mM for 2-(4-chloro-6-(5-methoxy-2-methylbiphenyl-4-ylamino)pyrimidin-2-ylthio)octanoic acid (in intact polymorphonuclear leukocytes); 0.0006 mM for ethyl 2-[[4-chloro-6-(quinolin-6-ylamino)pyrimidin-2-yl]sulfanyl]octanoate (in intact polymorphonuclear leukocytes); 0.0007 mM for 2-(4-(biphenyl-4-ylamino)-6-chloropyrimidine-2-ylthio)octanoic acid (in intact polymorphonuclear leukocytes); 0.001 mM for 2-(4-(biphenyl-4-ylmethylamino)-6-chloropyrimidin-2-ylthio)octanoic acid (in intact polymorphonuclear leukocytes); 0.0015 mM for 2-[(4-[[3,5-bis(2,2,2-trifluoroethoxy)phenyl]amino]-6-chloropyrimidin-2-yl)sulfanyl]octanoic acid (in intact polymorphonuclear leukocytes); 0.0015 mM for 2-(4-(biphenyl-4-ylamino)-6-chloropyrimidine-2-ylthio)octanoic acid (purified 5-lipoxygenase); 0.0015 mM for 2-(4-chloro-6-(4'-cyanobiphenyl-4-ylamino)pyrimidin-2-ylthio)octanoic acid (purified 5-lipoxygenase); 0.002 mM for 2-(4-(biphenyl-4-ylmethylamino)-6-chloropyrimidin-2-ylthio)octanoic acid (purified 5-lipoxygenase); 0.002 mM for 2-(4-chloro-6-(5-methoxy-2-methylbiphenyl-4-ylamino)pyrimidin-2-ylthio)octanoic acid (purified 5-lipoxygenase); 0.003 mM for 2-[(4-[[3,5-bis(2,2,2-trifluoroethoxy)phenyl]amino]-6-chloropyrimidin-2-yl)sulfanyl]octanoic acid (purified 5-lipoxygenase); 0.0041 mM for 2-([4-chloro-6-[(2,3-dimethylphenyl)amino]pyrimidin-2-yl]sulfanyl)octanoic acid (in intact polymorphonuclear leukocytes); 0.005 mM for ([4-chloro-6-[(2,3-dimethylphenyl)amino]pyrimidin-2-yl]sulfanyl)(naphthalen-1-yl)acetic acid (in intact polymorphonuclear leukocytes); 0.0065 mM for 2-([4-chloro-6-[(2,3-dimethylphenyl)amino]pyrimidin-2-yl]sulfanyl)octanoic acid (purified 5-lipoxygenase); 0.019 mM for ethyl 2-[[4-chloro-6-(quinolin-6-ylamino)pyrimidin-2-yl]sulfanyl]octanoate (purified 5-lipoxygenase)
Source tissue: polymorphonuclear leukocyte
Cloning: Escherichia coli MV1190 transformed with pT3-5LO plasmid
Purification: partially purified by sonication, centrifugation and gel filtration
Application: drug development (pirinixic acid derivatives constitute a novel class of dual mPGES-1/5-lipoxygenase inhibitors with a promising pharmacologial profile and a potential for therapeutic use)

Strid, T.; Svartz, J.; Franck, N.; Hallin, E.; Ingelsson, B.; Soederstroem, M.; Hammarstroem, S. Distinct parts of leukotriene C(4) synthase interact with 5-lipoxygenase and 5-lipoxygenase activating protein (2009), Biochem. Biophys. Res. Commun., 381, 518-522.
Organisms: Homo sapiens
Metals and ions: Ca2+ (upon stimulation with calcium ionophore, GFP-5-lipoxygenase translocates to the nuclear envelope allowing it to interact with 5-lipoxygenase activating protein (FLAP) and leukotriene C4 synthase)
Function: physiological function (5-lipoxygenase/5-lipoxygenase activating protein interaction, which may serve as a feed-back control point for leukotriene C4 biosynthesis)
Localisation: nucleus (in stimulated HEK293/T and COS-7 cells the activated 5-lipoxygenase appears mainly at the nuclear envelope)
Cloning: 5-lipoxygenase cDNA cloned into EGFP fusion protein vector (pEGFP-h5-LO) and expressed in HEK293/T or COS-7 cells, or into a pUC13 vector, full length 5-lipoxygenase cDNA subcloned into pGEX and pcDNA3, expressed in Escherichia coli Y1090

Macdonald, D.; Brideau, C.; Chan, C.C.; Falgueyret, J.P.; Frenette, R.; Guay, J.; Hutchinson, J.H.; Perrier, H.; Prasit, P.; Riendeau, D.; Tagari, P.; Therien, M.; Young, R.N.; Girard, Y. Substituted 2,2-bisaryl-bicycloheptanes as novel and potent inhibitors of 5-lipoxygenase activating protein (2008), Bioorg. Med. Chem. Lett., 18, 2023-2027.
Organisms: Homo sapiens
Inhibitors (-): 5-lipoxygenase may be inhibited either by the direct interaction with an inhibitor or by the binding of an inhibitor to the 5-lipoxygenase activating protein (FLAP), e.g., the clinically effective MK-0591. Highly potent FLAP inhibitors are 2,2-bisaryl-bicycloheptanes

Doiron, J.; Boudreau, L.H.; Picot, N.; Villebonet, B.; Surette, M.E.; Touaibia, M. Synthesis and 5-lipoxygenase inhibitory activity of new cinnamoyl and caffeoyl clusters (2009), Bioorg. Med. Chem. Lett., 19, 1118-1121.
Organisms: Homo sapiens
Inhibitors (-): (2E,2'E)-(1,1'-(2,2-bis((4-(((E)-3-(3,4-dihydroxyphenyl)acryloyloxy)methyl)-1H-1,2,3-triazol-1-yl)methyl)propane-1,3-diyl)bis(1H-1,2,3-triazole-4,1-diyl))bis(methylene) bis(3-(3,4-dihydroxyphenyl)acrylate) (potent inhibition by 92%); (2E,2'E)-(1,1'-(2,2-bis((4-(cinnamoyloxymethyl)-1H-1,2,3-triazol-1-yl)methyl)propane-1,3-diyl)bis(1H-1,2,3-triazole-4,1-diyl))bis(methylene) bis(3-phenylacrylate) (shows less inhibitory activity than the corresponding clusters bearing the caffeic acid moiety); (2E,2'E)-(1,1'-(2-((4-(((E)-3-(3,4-dihydroxyphenyl)acryloyloxy)methyl)-1H-1,2,3-triazol-1-yl)methyl)-2-(hydroxymethyl)propane-1,3-diyl)bis(1H-1,2,3-triazole-4,1-diyl))bis(methylene) bis(3-(3,4-dihydroxyphenyl)acrylate) (potent inhibition by 91%); (2E,2'E)-(1,1'-(2-((4-(cinnamoyloxymethyl)-1H-1,2,3-triazol-1-yl)methyl)-2-(hydroxymethyl)propane-1,3-diyl)bis(1H-1,2,3-triazole-4,1-diyl))bis(methylene) bis(3-phenylacrylate) (shows less inhibitory activity than the corresponding clusters bearing the caffeic acid moiety); (2E,2'E)-2,2'-(4,4'-(2,2-bis(((1-(2-((E)-3-(3,4-dihydroxyphenyl)acryloyloxy)ethyl)-1H-1,2,3-triazol-4-yl)methoxy)methyl)propane-1,3-diyl)bis(oxy)bis(methylene)bis(1H-1,2,3-triazole-4,1-diyl))bis(ethane-2,1-diyl) bis(3-(3,4-dihydroxyphenyl)acrylate); (2E,2'E)-2,2'-(4,4'-(2,2-bis(((1-(2-(cinnamoyloxy)ethyl)-1H-1,2,3-triazol-4-yl)methoxy)methyl)propane-1,3-diyl)bis(oxy)bis(methylene)bis(1H-1,2,3-triazole-4,1-diyl))bis(ethane-2,1-diyl) bis(3-phenylacrylate) (shows less inhibitory activity than the corresponding clusters bearing the caffeic acid moiety); 2-[4-([[(2E)-3-phenylprop-2-enoyl]oxy]methyl)-1H-1,2,3-triazol-1-yl]ethyl (2E)-3-(3,4-dihydroxyphenyl)prop-2-enoate; caffeic acid; [1-(2-[[(2E)-3-(3,4-dihydroxyphenyl)prop-2-enoyl]oxy]ethyl)-1H-1,2,3-triazol-4-yl]methyl (2E)-3-(3,4-dihydroxyphenyl)prop-2-enoate; [1-(2-[[(2E)-3-phenylprop-2-enoyl]oxy]ethyl)-1H-1,2,3-triazol-4-yl]methyl (2E)-3-(3,4-dihydroxyphenyl)prop-2-enoate; [1-(2-[[(2E)-3-phenylprop-2-enoyl]oxy]ethyl)-1H-1,2,3-triazol-4-yl]methyl (2E)-3-phenylprop-2-enoate (shows less inhibitory activity than the corresponding clusters bearing the caffeic acid moiety); [1-(3-[4-([[(2E)-3-(3,4-dihydroxyphenyl)prop-2-enoyl]oxy]methyl)-1H-1,2,3-triazol-1-yl]-2-[(3-[4-([[(2E)-3-(3,4-dihydroxyphenyl)prop-2-enoyl]oxy]methyl)-1H-1,2,3-triazol-1-yl]-2,2-bis[[4-([[(2E)-3-(3,4-dihydroxyphenyl)prop-2-enoyl]oxy]methyl)-1H-1,2,3-triazol-1-yl]methyl]propoxy)methyl]-2-[[4-([[(2E)-3-(3,4-dihydroxyphenyl)prop-2-enoyl]oxy]methyl)-1H-1,2,3-triazol-1-yl]methyl]propyl)-1H-1,2,3-triazol-4-yl]methyl (2E)-3-(3,4-dihydroxyphenyl)prop-2-enoate (incorporation of additional caffeoyl units in hexamer results in less potent inhibition); [1-(3-[4-([[(2E)-3-phenylprop-2-enoyl]oxy]methyl)-1H-1,2,3-triazol-1-yl]-2-[(3-[4-([[(2E)-3-phenylprop-2-enoyl]oxy]methyl)-1H-1,2,3-triazol-1-yl]-2,2-bis[[4-([[(2E)-3-phenylprop-2-enoyl]oxy]methyl)-1H-1,2,3-triazol-1-yl]methyl]propoxy)methyl]-2-[[4-([[(2E)-3-phenylprop-2-enoyl]oxy]methyl)-1H-1,2,3-triazol-1-yl]methyl]propyl)-1H-1,2,3-triazol-4-yl]methyl (2E)-3-phenylprop-2-enoate (shows less inhibitory activity than the corresponding clusters bearing the caffeic acid moiety)
IC50: 0.00066 mM for (2E,2'E)-(1,1'-(2,2-bis((4-(((E)-3-(3,4-dihydroxyphenyl)acryloyloxy)methyl)-1H-1,2,3-triazol-1-yl)methyl)propane-1,3-diyl)bis(1H-1,2,3-triazole-4,1-diyl))bis(methylene) bis(3-(3,4-dihydroxyphenyl)acrylate); 0.00068 mM for 2-[4-([[(2E)-3-phenylprop-2-enoyl]oxy]methyl)-1H-1,2,3-triazol-1-yl]ethyl (2E)-3-(3,4-dihydroxyphenyl)prop-2-enoate; 0.00068 mM for 2-[4-([[(2E)-3-phenylprop-2-enoyl]oxy]methyl)-1H-1,2,3-triazol-1-yl]ethyl (2E)-3-(3,4-dihydroxyphenyl)prop-2-enoate (per number of caffeic acid moieties); 0.00074 mM for [1-(2-[[(2E)-3-phenylprop-2-enoyl]oxy]ethyl)-1H-1,2,3-triazol-4-yl]methyl (2E)-3-(3,4-dihydroxyphenyl)prop-2-enoate; 0.00079 mM for (2E,2'E)-(1,1'-(2-((4-(((E)-3-(3,4-dihydroxyphenyl)acryloyloxy)methyl)-1H-1,2,3-triazol-1-yl)methyl)-2-(hydroxymethyl)propane-1,3-diyl)bis(1H-1,2,3-triazole-4,1-diyl))bis(methylene) bis(3-(3,4-dihydroxyphenyl)acrylate); 0.00148 mM for [1-(2-[[(2E)-3-phenylprop-2-enoyl]oxy]ethyl)-1H-1,2,3-triazol-4-yl]methyl (2E)-3-(3,4-dihydroxyphenyl)prop-2-enoate (per number of caffeic acid moieties); 0.00237 mM for (2E,2'E)-(1,1'-(2-((4-(((E)-3-(3,4-dihydroxyphenyl)acryloyloxy)methyl)-1H-1,2,3-triazol-1-yl)methyl)-2-(hydroxymethyl)propane-1,3-diyl)bis(1H-1,2,3-triazole-4,1-diyl))bis(methylene) bis(3-(3,4-dihydroxyphenyl)acrylate) (per number of caffeic acid moieties); 0.00246 mM for (2E,2'E)-(1,1'-(2,2-bis((4-(((E)-3-(3,4-dihydroxyphenyl)acryloyloxy)methyl)-1H-1,2,3-triazol-1-yl)methyl)propane-1,3-diyl)bis(1H-1,2,3-triazole-4,1-diyl))bis(methylene) bis(3-(3,4-dihydroxyphenyl)acrylate) (per number of caffeic acid moieties); 0.025 mM for caffeic acid
Cloning: HEK 293 cells stably transfected with a pcDNA3.1 vector expressing 5-lipoxygenase
Application: drug development (caffeoyl clusters are good lead compounds in the design and synthesis of more potent 5-lipoxygenase inhibitors)

Reddy, M.V.; Billa, V.K.; Pallela, V.R.; Mallireddigari, M.R.; Boominathan, R.; Gabriel, J.L.; Reddy, E.P. Design, synthesis, and biological evaluation of 1-(4-sulfamylphenyl)-3-trifluoromethyl-5-indolyl pyrazolines as cyclooxygenase-2 (COX-2) and lipoxygenase (LOX) inhibitors (2008), Bioorg. Med. Chem., 16, 3907-3916.
Organisms: Homo sapiens, Oryctolagus cuniculus
Substrates and products: arachidonate + O2 -> (6E,8Z,11Z,14Z)-(5S)-5-hydroperoxyicosa-6,8,11,14-tetraenoate [Homo sapiens, Oryctolagus cuniculus]
Inhibitors (-): 4-[5-(1H-indol-3-yl)-3-trifluoromethyl-4,5-dihydropyrazol-1-yl]-benzenesulfonamide (0.01 mM inhibits LOX-5 by 41%) [Homo sapiens]; 4-[5-(1H-indol-3-yl)-3-trifluoromethyl-4,5-dihydropyrazol-1-yl]-benzenesulfonamide (0.01 mM inhibits LOX-15 by 31%) [Oryctolagus cuniculus]; 4-[5-(6-chloro-1H-indol-3-yl)-3-trifluoromethyl-4,5-dihydropyrazol-1-yl]-benzenesulfonamide (0.01 mM inhibits LOX-5 by 51%) [Homo sapiens]; 4-[5-(6-chloro-1H-indol-3-yl)-3-trifluoromethyl-4,5-dihydropyrazol-1-yl]-benzenesulfonamide (0.01 mM inhibits LOX-15 by 36%) [Oryctolagus cuniculus]; 4-[5-(7-chloro-1H-indol-3-yl)-3-trifluoromethyl-4,5-dihydropyrazol-1-yl]-benzenesulfonamide (0.01 mM inhibits LOX-5 by 94%) [Homo sapiens]; 4-[5-(7-chloro-1H-indol-3-yl)-3-trifluoromethyl-4,5-dihydropyrazol-1-yl]-benzenesulfonamide (0.01 mM inhibits LOX-15 by 36%) [Oryctolagus cuniculus]; celecoxib (0.01 mM inhibits LOX-5 by 89%) [Homo sapiens]; celecoxib (0.01 mM inhibits LOX-15 by 22%) [Oryctolagus cuniculus]; rofecoxib (0.01 mM inhibits LOX-5 by 11%) [Homo sapiens]; rofecoxib (0.01 mM inhibits LOX-15 by 6%) [Oryctolagus cuniculus]
Source tissue: PBML cells [Homo sapiens]; reticulocyte (LOX-15) [Oryctolagus cuniculus]

Mahshid, Y.; Lisy, M.; Wang, X.; Spanbroek, R.; Flygare, J.; Christensson, B.; Bjoerkholm, M.; Sander, B.; Habenicht, A.; Claesson, H. High expression of 5-lipoxygenase in normal and malignant mantle zone B lymphocytes (2009), BMC Immunol., 10, 2-2.
Organisms: Homo sapiens
Function: physiological function (role of the 5-lipoxygenase pathway in B cells before the cells finally differentiate to plasma cells)
Localisation: nucleus (tonsillar polymorphonuclear granulocytes)
Source tissue: Granta 519 cell and JEKO-1 cell; REC-1 cell; tonsil (high expression of 5-lipoxygenase in mantle zone B cells from tonsils, weak expression in germinal centre cells and no expression in plasma cells from tonsils. High expression in mantle B cell lymphoma and weak or no expression in follicular lymphoma. Primary leukemized mantle B cell lymphoma (B-prolymphocytic leukaemia cells) and mantle B cell lymphoma cell lines also expressed 5-lipoxygenase)

Borges, C.L.; Cecchini, R.; Tatakihara, V.L.; Malvezi, A.D.; Yamada-Ogatta, S.F.; Rizzo, L.V.; Pinge-Filho, P. 5-Lipoxygenase plays a role in the control of parasite burden and contributes to oxidative damage of erythrocytes in murine Chagas disease (2009), Immunol. Lett., 123, 38-45.
Organisms: Mus musculus
Inhibitors (-): nordihydroguaiaretic acid (reduces oxidative damage of erythrocytes in C57BL/6 Trypanosoma cruzi-infected mice but not in C57BL/6 iNOS-/- infected mice)
Function: malfunction (5-LO-/- infected with Trypanosoma cruzi, are more susceptible than C57BL/6 and wild-type 129Sv, showing higher parasitemia and mortality); physiological function (5-lipoxygenase products may not only play a major role in controlling heart tissue parasitism, i.e., host resistance to acute infection with Trypanosoma cruzi in vivo, but in the event of an infection also play an important part in erythrocyte oxidative stress, an NO-dependent effect. 5-lipoxygenase metabolites increase lipid peroxidation levels in erythrocytes during the early phase of murine Trypanosoma cruzi infection, but do not participate in the development of anemia, thrombocytopenia or leukopenia in Trypanosoma cruzi-infected mice)

Jian, W.; Lee, S.H.; Williams, M.V.; Blair, I.A. 5-Lipoxygenase-mediated endogenous DNA damage (2009), J. Biol. Chem., 284, 16799-16807.
Organisms: Homo sapiens
Substrates and products: arachidonate + O2 -> (6E,8Z,11Z,14Z)-(5S)-5-hydroperoxyicosa-6,8,11,14-tetraenoate
Activators (+): calcium ionophore A23187 increases concentrations of 5(S)-hydroxy-6,8,11,14-(E,Z,Z,Z)-eicosatetraenoic acid from 0.07 to 45.5 pmol/10000000 cells
Function: physiological function (5-lipoxygenase-derived lipid hydroperoxide is responsible for endogenous DNA-adduct formation. 5-lipoxygenase is responsible for the generation of the heptanone-etheno-2'-deoxyguanosine DNA-adduct in CESS cells)
Source tissue: CESS cell

Aparoy, P.; Reddy, R.N.; Guruprasad, L.; Reddy, M.R.; Reddanna, P. Homology modeling of 5-lipoxygenase and hints for better inhibitor design (2008), J. Comput. Aided Mol. Des., 22, 611-619.
Organisms: Solanum tuberosum
Substrates and products: 5-lipoxygenase has a two-domain structure, the small N-terminal beta-barrel domain and a larger catalytic domain containing a single atom of non-heme iron coordinating with His525, His530, His716 and Ile864
Metals and ions: Fe2+ (Asn720 is present in the fifth coordination position of iron)
Inhibitors (-): 1-(benzyloxy)hept-2-yn-4-ol (forms three hydrogen bonds with 5-lipoxygenase); 1-[(4methylbenzyl)oxy]hept-2-yn-4-ol (is more potent than 1-(benzyloxy)hept-2-yn-4-ol to 5-lipoxygenase); [(hept-2-yn-1-ylsulfanyl)methyl]benzene is no inhibitor, there are no strong interactions to stabilize the compound in the 5-lipoxygenase active site; nordihydroguaiaretic acid (is more potent inhibitor of 5-lipoxygenase than 1-(benzyloxy)hept-2-yn-4-ol)
IC50: 0.0015 mM for nordihydroguaiaretic acid; 0.045 mM for 1-[(4methylbenzyl)oxy]hept-2-yn-4-ol; 0.76 mM for 1-(benzyloxy)hept-2-yn-4-ol

Radmark, O.; Samuelsson, B. 5-Lipoxygenase: mechanisms of regulation (2009), J. Lipid Res., 50 Suppl, S40-S45.
Organisms: Homo sapiens, Mus musculus, Rattus norvegicus
Substrates and products: arachidonate + O2 -> (6E,8Z,11Z,14Z)-(5S)-5-hydroperoxyicosa-6,8,11,14-tetraenoate [Homo sapiens]
Metals and ions: Ca2+ (activates) [Homo sapiens]; Fe2+ [Homo sapiens]; Mg2+ (activates) [Homo sapiens]
Activators (+): 1,25(OH)2D3 (gives a strong (100fold) upregulation of 5-lipoxygenase protein in differentiating Mono Mac 6 cells) [Homo sapiens]; CLP (can upregulate and modulate the 5-lipoxygenase pathway in vitro) [Homo sapiens]; in the mouse 5-lipoxygenase gene there are no GC-boxes in tandem, the core promoter contains only one Sp1/3 binding site [Mus musculus]; transforming growth factor beta (gives a strong (100fold) upregulation of 5-lipoxygenase protein in differentiating Mono Mac 6 cells) [Homo sapiens]
Inhibitors (-): ABT-761 [Homo sapiens]; cholesterol (addition to a membrane preperation in vitro reduces 5-lipoxygenase activity by half. Cholesterol sulfate can inhibit 5-lipoxygenase in intact cells) [Homo sapiens]; mithramycin (reduces endogenous 5-lipoxygenase in Mono Mac 6 cell, which blocks GC-boxes in the proximal part of the 5-lipoxygenase gene promoter) [Homo sapiens]; Zileutin [Homo sapiens]
Function: physiological function (catalyzes two steps in biosynthesis of leukotrienes, a group of lipid mediators of inflammation derived from arachidonic acid, which are used as antagonists in treatment of asthma. A potential role also in atherosclerosis) [Homo sapiens]
Expression: down-regulated (DNA methylation is responsible for suppression of 5-lipoxygenase expression in most cell types) [Homo sapiens]; up-regulated (aberrant methylation may lead to upregulated 5-lipoxygenase expression in tumor cells. The 5-lipoxygenase core promoter is completely methylated in cell lines U-937 and HL-60TB, which do not express 5-lipoxygenase. Treatment with the demethylating agent 5-aza-2'deoxycytidine restores 5-lipoxygenase expression) [Homo sapiens]
Localisation: cytosol (resides in the cytosol of resting neutrophils from females) [Homo sapiens]; membrane (translocates from the cytosol to the membrane upon stimulation in female neutrophils) [Homo sapiens]; nucleus (resides in a nuclear soluble compartment associated with chromatin) [Rattus norvegicus]; nucleus (resides in a nuclear soluble compartment associated with chromatin. In male neutrophils, a substantial part of 5-lipoxygenase is located at the perinuclear region already in resting cells, only marginally redistributes upon stimulation) [Homo sapiens]
Source tissue: B-lymphocyte [Homo sapiens]; basophilic leukemia cell [Rattus norvegicus]; dendritic cell [Homo sapiens]; eosinophil [Homo sapiens]; foam cell (atherosclerotic tissue) [Homo sapiens]; HL-60 cell (the 5-lipoxygenase core promoter is unmethylated, expression of 5-lipoxygenase protein upon differentiation) [Homo sapiens]; leukocyte [Homo sapiens]; macrophage [Homo sapiens]; mast cell [Homo sapiens]; Mono-Mac-6 cell [Homo sapiens]; monocyte [Homo sapiens]; neutrophil [Homo sapiens]
Application: drug development (gender difference in biosynthesis of leukotrienes (inflammatory mediators) may lead to new possibilities regarding development and use of 5-lipoxygenase inhibitors) [Homo sapiens]

Enzyme: EC 1.13.11.34: arachidonate 5-lipoxygenase.
Chinnici 2007, Protein: Alox5 (P48999) (C57BL/6 mice) [Mus musculus, Mus musculus C57BL/6]
Chinnici 2007, Names used: 5-lipoxygenase [Mus musculus]; 5-LO [Mus musculus]
Sudina 2008, Names used: 5-lipoxygenase; 5-LOX
Loetzer 2007, Names used: 5-lipoxygenase; 5-LO
Michel 2008, Names used: 5-lipoxygenase; 5-LO
Radmark 2007, Protein: ALOX5 (P09917) [Homo sapiens]
Radmark 2007, Names used: 5-lipoxygenase [Mus musculus, Rattus norvegicus, Homo sapiens]; 5-LO [Mus musculus, Rattus norvegicus, Homo sapiens]; LTA4 synthase [Mus musculus, Rattus norvegicus, Homo sapiens]
Koeberle 2008, Names used: 5-lipoxygenase; 5-LO
Strid 2009, Names used: 5-lipoxygenase; 5-LO
Macdonald 2008, Names used: 5-lipoxygenase; 5-LO
Doiron 2009, Names used: 5-lipoxygenase; 5-LO
Reddy 2008, Names used: lipoxygenase 15 [Oryctolagus cuniculus]; lipoxygenase 5 [Homo sapiens]; LOX-15 [Oryctolagus cuniculus]; LOX-5 [Homo sapiens]
Mahshid 2009, Names used: 5-lipoxygenase; 5-LO
Borges 2009, Protein: C57BL/6, 129Sv mice
Borges 2009, Names used: 5-lipoxygenase; 5-LO
Jian 2009, Names used: 5-lipoxygenase; 5-LO
Aparoy 2008, Names used: 5-lipoxygenase; 5-LOX
Radmark 2009, Names used: 5-lipoxygenase [Mus musculus, Homo sapiens, Rattus norvegicus]; 5-LO [Mus musculus, Homo sapiens, Rattus norvegicus]